# CmbR regulon

Organism: Streptococcus mutans UA159
Source: RegPrecise 3
Regulator type: Transcription factor
Regulation mode: repressor (activator)
Size: 14 genes in 6 operons
Method: comparative genomics reconstruction; positions are relative to the first gene's start codon

Regulated operons:
- homR. Sites: GCTATAAATTTTATTTATGAC at -175 (score 5.3); GCCATAAGAAAAAGTTATCAC at -110 (score 5). Genes: homR (SMU.930c): Homocysteine biosynthesis transcriptional regulato HomR, LysR family.
- tcyD-tcyE-tcyF-tcyG-tcyH. Sites: GTGATAACTTTTTCTTATGGC at -168 (score 5); GTCATAAATAAAATTTATAGC at -103 (score 5.3). Genes: tcyD (SMU.932): Predicted uroporphyrinogen-III decarboxylase; tcyE (SMU.933): Predicted cysteine ABC transporter, substrate-binding protein; tcyF (SMU.934): Predicted cysteine ABC transporter, permease protein 1; tcyG (SMU.935): Predicted cysteine ABC transporter, permease protein 2; tcyH (SMU.936): Predicted cysteine ABC transporter, ATP-binding protein.
- metE-metH. Site: GTTATAGATGAAAACTATAAC at -188 (score 4.6). Genes: metE (SMU.873): 5-methyltetrahydropteroyltriglutamate--homocysteine methyltransferase (EC 2.1.1.14); metH (SMU.874): 5,10-methylenetetrahydrofolate reductase (EC 1.5.1.20) / Homolog of homocysteine-binding domain.
- metB-metC. Site: CTTATAGTTTCTTTTTATAGC at -110 (score 4.3). Genes: metB (SMU.1675): Cystathionine gamma-synthase (EC 2.5.1.48); metC (SMU.1674): L-cysteine desulfhydrase.
- tcyA-tcyB-tcyC. Sites: GTGATAGAAAAATATTATCAC at -102 (score 5.8); GTGATAGGAAAAAACTATTAT at -80 (score 5). Genes: tcyA (SMU.459): Cystine ABC transporter, substrate-binding protein; tcyB (SMU.460): Cystine ABC transporter, permease protein; tcyC (SMU.461): Cystine ABC transporter, ATP-binding protein.
- gshT. Sites: GTGATAGAATTTTCTTATCAC at -98 (score 6); GTGATAGAAATTATATAATAG at -76 (score 4.6). Genes: gshT (SMU.1942c): Predicted glutathione ABC transporter, substrate-binding protein.

Biological process: Cysteine metabolism
Effector: O-acetyl-L-serine
Regulator family: LysR
Regulator locus tag: SMU.852
Regulog: CmbR - Streptococcaceae
